Subunit: LRP6
Organism: Homo sapiens

Complexes listed under this subunit:
1. LGR5, LRP6 [Cellinker]
2. LRP6 x2 [PDB; PDB:3s94, PDB:6h15]
3. LPR5/6: LRP5, LRP6 [SIGNOR, hu.MAP]
4. Kremen2_LRP6: LRP6, KREMEN2 [CellPhoneDB]
5. LRP6 x2, SOST x2 [PDB; PDB:3sov, PDB:6l6r]
6. LRP6, RECK, FZD5, ADGRA2 [ICELLNET; PMID 30026314]
7. LRP6 x2, DKK1 [PDB; PDB:5gje, PDB:3soq, PDB:3s8v, PDB:3s2k]
8. LRP6-PTH-PTH1R complex: LRP6, PTH, PTH1R [CORUM; PMID 18981475]
9. FZD5-LGR5-LRP6 complex: LGR5, LRP6, FZD5 [CORUM; PMID 22473993]
10. Kremen1_LRP6: LRP6, KREMEN1 [CellPhoneDB, ICELLNET; PMID 17804805]
11. ANGPTL4-LRP6-SDC1 complex: LRP6, SDC1, ANGPTL4 [CORUM; PMID 29017031]
12. ANGPTL4-LRP6-SDC2 complex: LRP6, SDC2, ANGPTL4 [CORUM; PMID 29017031]
13. ANGPTL4-LRP6-SDC4 complex: LRP6, SDC4, ANGPTL4 [CORUM; PMID 29017031]
14. DKK1-KREMEN1-LRP6 complex: LRP6, DKK1, KREMEN1 [CORUM, PDB; PMID 27524201; PDB:5fww]
15. FZD3_LRP6: LRP6, FZD3 [CellChatDB, CellPhoneDB, Cellinker, ICELLNET; PMID 24032637, 35303793]
16. FZD10_LRP6: LRP6, FZD10 [CellChatDB, CellPhoneDB, Cellinker, ICELLNET; PMID 28733458, 18567805]
17. FZD1_LRP6: LRP6, FZD1 [CellChatDB, CellPhoneDB, Cellinker, ICELLNET; PMID 24032637, 28733458, 34017835, 35303793]
18. FZD2_LRP6: LRP6, FZD2 [CellChatDB, CellPhoneDB, Cellinker, ICELLNET; PMID 24032637, 28733458, 34017835, 35303793]
19. FZD4_LRP6: LRP6, FZD4 [CellChatDB, CellPhoneDB, Cellinker, ICELLNET; PMID 24032637, 28733458, 34017835, 35303793]
20. FZD5_LRP6: LRP6, FZD5 [CellChatDB, CellPhoneDB, Cellinker, ICELLNET; PMID 24032637, 28733458, 34017835, 35303793]
21. FZD6_LRP6: FZD6, LRP6 [CellChatDB, CellPhoneDB, Cellinker, ICELLNET; PMID 24032637, 34017835, 35303793, 30594556]
22. FZD8_LRP6: LRP6, FZD8 [CellChatDB, CellPhoneDB, Cellinker, ICELLNET; PMID 24032637, 26849959, 28733458, 35303793]
23. FZD9_LRP6: FZD9, LRP6 [CellChatDB, CellPhoneDB, Cellinker, ICELLNET; PMID 24032637, 15705594, 19038973, 35303793]
24. FZD7_LRP6: FZD7, LRP6 [CellChatDB, CellPhoneDB, Cellinker, ICELLNET; PMID 29979633, 34017835, 24032637, 28733458, 35303793]